# dre-miR-199-5p

Organism: Danio rerio
Source: miRTarBase
Content: experimentally tested microRNA to target interactions; genes are those of the organism named

Repressed targets with strong evidence (5):
- fzd4 (frizzled class receptor 4): ChIP-seq, FACS, Immunofluorescence, Immunohistochemistry, Microarray, qRT-PCR, Western blot; PMID 23764775
- cav1 (caveolin 1): ChIP-seq, FACS, Immunofluorescence, Immunohistochemistry, Microarray, qRT-PCR, Western blot; PMID 23764775
- wnt2 (wingless-type MMTV integration site family member 2): ChIP-seq, FACS, Immunofluorescence, Immunohistochemistry, Microarray, qRT-PCR, Western blot; PMID 23764775
- jag1b (jagged canonical Notch ligand 1b): ChIP-seq, FACS, Immunofluorescence, Immunohistochemistry, Microarray, qRT-PCR, Western blot; PMID 23764775
- gsk3ba (glycogen synthase kinase 3 beta, genome duplicate a): ChIP-seq, FACS, Immunofluorescence, Immunohistochemistry, Microarray, qRT-PCR, Western blot; PMID 23764775
